Gpr61 (MGI:MGI:2441719)
Organism: Mus musculus
Type: Gene Ontology causal activity model

Other statements:
- Gpr61 (part of signaling receptor complex) [PMID 23382219]